Protoporphyrin-IX biosynthesis in Acaryochloris marina (strain MBIC 11017)

Class: Porphyrin-containing compound metabolism

Sub-pathway: 5-aminolevulinate from L-glutamyl-tRNA(Glu)
Step 1 of 2: Glutamyl-tRNA reductase, gene hemA (AM1_5760), UniProt B0BZF9, EC 1.2.1.70
  (S)-4-amino-5-oxopentanoate + tRNA(Glu) + NADP(+) = L-glutamyl-tRNA(Glu) + NADPH + H(+) [RHEA:12344]
  Evidence for the pathway: by sequence model
Step 2 of 2: Glutamate-1-semialdehyde 2,1-aminomutase, gene hemL (AM1_0549), UniProt B0CC57, EC 5.4.3.8
  (S)-4-amino-5-oxopentanoate = 5-aminolevulinate [RHEA:14265]
  Cofactors: pyridoxal 5'-phosphate
  Location: Cytoplasm
  Evidence for the pathway: by sequence model
